MNXR154670: MNXR87084

Reaction: ADP-alpha-D-glucose = ADP + 1,4-alpha-D-glucan
Not balanced or not checked.
Compounds:
- ADP-alpha-D-glucose (MNXM1105977; chebi:57498), C16H23N5O15P2, charge -2, SMILES NC1=NC=NC2=C1N=CN2[C@@H]1O[C@H](COP(=O)([O-])OP(=O)([O-])O[C@H]2O[C@H](CO)[C@@H](O)[C@H](O)[C@H]2O)[C@@H](O)[C@H]1O
- ADP (MNXM40333; chebi:456216), C10H12N5O10P2, charge -3, SMILES NC1=NC=NC2=C1N=CN2[C@@H]1O[C@H](COP(=O)([O-])OP(=O)([O-])[O-])[C@@H](O)[C@H]1O
- 1,4-alpha-D-glucan (MNXM733515; biggM:14glucan), C36H62O31, charge 0, SMILES OCC1OC(OC2C(CO)OC(OC3C(CO)OC(OC4C(CO)OC(OC5C(CO)OC(OC6C(CO)OC(O)C(O)C6O)C(O)C5O)C(O)C4O)C(O)C3O)C(O)C2O)C(O)C(O)C1O

The same reaction in each source database:
- BiGG AMYL2 (MNXR87084): 1,4-alpha-D-glucan + ADP C10H12N5O10P2 + H+ = ADPglucose C16H23N5O15P2
